# hsa-miR-212-3p

Organism: Homo sapiens
Source: DIANA-TarBase

Experimentally supported targets (133):
ACTR1B AFAP1 ANKHD1-EIF4EBP3 ARID1A ARMC9 ARMCX3 ATL3 ATM ATP2B1 ATP9A BCAT1 BCL10 CALU CAP1 CAPN2 CASP8AP2 CBX1 CCN2 CCNT2 CD164 CDC25B CDC42SE2 CDKN1A CLIC1 COL12A1
COL5A2 COPB1 CORO1C CRK CRKL CUL4B DAZAP2 DCP2 DCUN1D3 DIDO1 DKK1 EDEM3 ELF1 ENPP2 EXTL2 FAM167A FEM1C FNDC3B FXR1 GARS1 GATAD2B GEMIN5 GK GOLGA8A GPCPD1
GSK3B H3-3B HECTD1 HERC3 HSPH1 HUWE1 IL1R1 IPO9 KDM5B KDM6B KLF3 LCOR LHFPL2 LMNB1 MACROD2 MAP3K3 MAPK1 MARCKS MBNL1 ME1 MED13 MSL2 MTCL3 MYCBP NDUFB10
NFAT5 NUCKS1 NUFIP2 OAS2 PHF3 PITHD1 PLEKHA8 PPM1G PPP2R5C PRKAR1A PRKD1 PRKDC PRKX PSMA2 PTGS2 PTPRF RB1CC1 REEP3 RFX5 RGS4 RICTOR RNF19A RPS20 RRAGC RTN4
SEC16A SEC24A SELENOI SEMA6D SERPINA1 SF3A3 SLC20A1 SLC25A24 SLC38A1 SMAD2 SMIM13 SP3 SRGAP1 SSH2 STAG2 STAU1 SYVN1 TJAP1 TNKS TRIB1 UBB UBE2D3 UBE2R2 UBQLN1 UGP2
WDR75 WNT5A WTAP YAP1 ZFR ZNF106 ZNF850 ZSWIM6
